RHEA:26426: CTP synthase (glutamine hydrolyzing) (part 1 of 3)

Enzyme classification: EC 6.3.4.2, CTP synthase (glutamine hydrolyzing)
Equation: UTP + L-glutamine + ATP + H2O = CTP + L-glutamate + ADP + phosphate + 2 H(+)
Participants:
- UTP [UTP(4−)]: CHEBI:46398; formula C9H11N2O15P3, charge -4; SMILES O=c1ccn([C@@H]2O[C@H](COP(=O)([O-])OP(=O)([O-])OP(=O)([O-])[O-])[C@@H](O)[C@H]2O)c(=O)[nH]1
- L-glutamine [L-glutamine zwitterion]: CHEBI:58359; formula C5H10N2O3, charge 0; SMILES NC(=O)CC[C@H]([NH3+])C(=O)[O-]
- ATP [ATP(4−)]: CHEBI:30616; formula C10H12N5O13P3, charge -4; SMILES Nc1ncnc2c1ncn2[C@@H]1O[C@H](COP(=O)([O-])OP(=O)([O-])OP(=O)([O-])[O-])[C@@H](O)[C@H]1O
- H2O [water]: CHEBI:15377; formula H2O, charge 0; SMILES O
- CTP [CTP(4−)]: CHEBI:37563; formula C9H12N3O14P3, charge -4; SMILES Nc1ccn([C@@H]2O[C@H](COP(=O)([O-])OP(=O)([O-])OP(=O)([O-])[O-])[C@@H](O)[C@H]2O)c(=O)n1
- L-glutamate [L-glutamate(1−)]: CHEBI:29985; formula C5H8NO4, charge -1; SMILES [NH3+][C@@H](CCC(=O)[O-])C(=O)[O-]
- ADP [ADP(3−)]: CHEBI:456216; formula C10H12N5O10P2, charge -3; SMILES Nc1ncnc2c1ncn2[C@@H]1O[C@H](COP(=O)([O-])OP(=O)([O-])[O-])[C@@H](O)[C@H]1O
- phosphate [hydrogenphosphate]: CHEBI:43474; formula HO4P, charge -2; SMILES O=P([O-])([O-])O
- 2 x H(+) [hydron]: CHEBI:15378; formula H, charge 1; SMILES [H+]
Reaction SMILES (left to right): O=C1C=CN([C@@H]2O[C@H](COP(=O)([O-])OP(=O)([O-])OP(=O)([O-])[O-])[C@@H](O)[C@H]2O)C(=O)N1.NC(=O)CC[C@H]([NH3+])C(=O)[O-].NC1=NC=NC2=C1N=CN2[C@@H]1O[C@H](COP(=O)([O-])OP(=O)([O-])OP(=O)([O-])[O-])[C@@H](O)[C@H]1O.[H]O[H]>>NC1=NC(=O)N([C@@H]2O[C@H](COP(=O)([O-])OP(=O)([O-])OP(=O)([O-])[O-])[C@@H](O)[C@H]2O)C=C1.[NH3+][C@@H](CCC(=O)[O-])C(=O)[O-].NC1=NC=NC2=C1N=CN2[C@@H]1O[C@H](COP(=O)([O-])OP(=O)([O-])[O-])[C@@H](O)[C@H]1O.O=P([O-])([O-])O.[H+].[H+]
Status: approved, chemically balanced.
Gene Ontology function: GO:0003883 CTP synthase activity
Cross-references: EcoCyc CTPSYN-RXN; MetaCyc CTPSYN-RXN; Reactome R-HSA-504054.6; Reactome R-HSA-73647.6; KEGG R00573
Comment: Multi-step reaction: RHEA:15889 and RHEA:16597

Enzymes curated in Swiss-Prot (694 proteins, 689 organisms):
- Chlamydia trachomatis serovar D (strain ATCC VR-885 / DSM 19411 / UW-3/Cx): pyrG, CTP synthase (Q59321; experimental; PMID:8951811)
- Escherichia coli (strain K12): pyrG, CTP synthase (P0A7E5; experimental; PMID:11336655, PMID:4550559, PMID:8385490)
- Homo sapiens (Human): CTPS1, CTP synthase 1 (P17812; physiological direction left-to-right; experimental; PMID:16179339, PMID:24870241, PMID:28459447); CTPS2, CTP synthase 2 (Q9NRF8; physiological direction left-to-right; experimental; PMID:16179339, PMID:20739275, PMID:31873303)
- Lactococcus lactis subsp. cremoris (strain MG1363): pyrG, CTP synthase (O87761; experimental; PMID:11500486)
- Mycobacterium tuberculosis (strain ATCC 25618 / H37Rv): pyrG, CTP synthase (P9WHK7; experimental; PMID:26097035)
- Saccharolobus solfataricus (strain ATCC 35092 / DSM 1617 / JCM 11322 / P2) (Sulfolobus solfataricus): pyrG, CTP synthase (Q980S6; experimental; PMID:21301086)
- Thermus thermophilus (strain ATCC 27634 / DSM 579 / HB8): pyrG, CTP synthase (Q5SIA8; experimental; PMID:15296735)
- Acaryochloris marina (strain MBIC 11017): pyrG, CTP synthase (B0CBC7; by sequence model)
- Acetivibrio thermocellus (strain ATCC 27405 / DSM 1237 / JCM 9322 / NBRC 103400 / NCIMB 10682 / NRRL B-4536 / VPI 7372) (Clostridium thermocellum): pyrG, CTP synthase (A3DGR3; by sequence model)
- Acidiphilium cryptum (strain JF-5): pyrG, CTP synthase (A5FXW7; by sequence model)
- Acidithiobacillus ferrooxidans (strain ATCC 23270 / DSM 14882 / CIP 104768 / NCIMB 8455) (Ferrobacillus ferrooxidans (strain ATCC 23270)): pyrG, CTP synthase (B7J6R2; by sequence model)
- Acidithiobacillus ferrooxidans (strain ATCC 53993 / BNL-5-31) (Leptospirillum ferrooxidans (ATCC 53993)): pyrG, CTP synthase (B5EPM5; by sequence model)
- Acidobacterium capsulatum (strain ATCC 51196 / DSM 11244 / BCRC 80197 / JCM 7670 / NBRC 15755 / NCIMB 13165 / 161): pyrG, CTP synthase (C1F1E7; by sequence model)
- Acidothermus cellulolyticus (strain ATCC 43068 / DSM 8971 / 11B): pyrG, CTP synthase (A0LUA5; by sequence model)
- Acidovorax ebreus (strain TPSY) (Diaphorobacter sp. (strain TPSY)): pyrG, CTP synthase (B9MEQ7; by sequence model)
- Acidovorax sp. (strain JS42): pyrG, CTP synthase (A1W4R3; by sequence model)
- Acinetobacter baumannii (strain AB0057): pyrG, CTP synthase (B7I920; by sequence model)
- Acinetobacter baumannii (strain AB307-0294): pyrG, CTP synthase (B7H225; by sequence model)
- Acinetobacter baumannii (strain ACICU): pyrG, CTP synthase (B2I2A7; by sequence model)
- Acinetobacter baumannii (strain ATCC 17978 / DSM 105126 / CIP 53.77 / LMG 1025 / NCDC KC755 / 5377): pyrG, CTP synthase (A3M5Y3; by sequence model)
- Acinetobacter baumannii (strain AYE): pyrG, CTP synthase (B0V675; by sequence model)
- Acinetobacter baumannii (strain SDF): pyrG, CTP synthase (B0VQI6; by sequence model)
- Acinetobacter baylyi (strain ATCC 33305 / BD413 / ADP1): pyrG, CTP synthase (Q6FAT7; by sequence model)
- Actinobacillus pleuropneumoniae serotype 3 (strain JL03): pyrG, CTP synthase (B0BS41; by sequence model)
- Actinobacillus pleuropneumoniae serotype 5b (strain L20): pyrG, CTP synthase (A3MYK8; by sequence model)
- Actinobacillus pleuropneumoniae serotype 7 (strain AP76): pyrG, CTP synthase (B3GZX8; by sequence model)
- Actinobacillus succinogenes (strain ATCC 55618 / DSM 22257 / CCUG 43843 / 130Z): pyrG, CTP synthase (A6VR01; by sequence model)
- Aeromonas hydrophila subsp. hydrophila (strain ATCC 7966 / DSM 30187 / BCRC 13018 / CCUG 14551 / JCM 1027 / KCTC 2358 / NCIMB 9240 / NCTC 8049): pyrG, CTP synthase (A0KGH2; by sequence model)
- Aeromonas salmonicida (strain A449): pyrG, CTP synthase (A4SRC2; by sequence model)
- Aeropyrum pernix (strain ATCC 700893 / DSM 11879 / JCM 9820 / NBRC 100138 / K1): pyrG, CTP synthase (Q9YBJ4; by sequence model)
- Agrobacterium fabrum (strain C58 / ATCC 33970) (Agrobacterium tumefaciens (strain C58)): pyrG, CTP synthase (Q8UEY5; by sequence model)
- Albidiferax ferrireducens (strain ATCC BAA-621 / DSM 15236 / T118) (Rhodoferax ferrireducens): pyrG, CTP synthase (Q21V39; by sequence model)
- Alcanivorax borkumensis (strain ATCC 700651 / DSM 11573 / NCIMB 13689 / SK2): pyrG, CTP synthase (Q0VQD8; by sequence model)
- Aliivibrio fischeri (strain ATCC 700601 / ES114) (Vibrio fischeri): pyrG, CTP synthase (Q5E325; by sequence model)
- Aliivibrio fischeri (strain MJ11) (Vibrio fischeri): pyrG, CTP synthase (B5FAG0; by sequence model)
- Aliivibrio salmonicida (strain LFI1238) (Vibrio salmonicida (strain LFI1238)): pyrG, CTP synthase (B6EKL9; by sequence model)
- Alkalilimnicola ehrlichii (strain ATCC BAA-1101 / DSM 17681 / MLHE-1): pyrG, CTP synthase (Q0A7K2; by sequence model)
- Alteromonas mediterranea (strain DSM 17117 / CIP 110805 / LMG 28347 / Deep ecotype): pyrG, CTP synthase (B4RVU4; by sequence model)
- Anaeromyxobacter dehalogenans (strain 2CP-C): pyrG, CTP synthase (Q2IH81; by sequence model)
- Anaeromyxobacter dehalogenans (strain ATCC BAA-258 / DSM 21875 / 2CP-1): pyrG, CTP synthase (B8JBN6; by sequence model)
- Anaeromyxobacter sp. (strain Fw109-5): pyrG, CTP synthase (A7HIF0; by sequence model)
- Anaeromyxobacter sp. (strain K): pyrG, CTP synthase (B4UIT6; by sequence model)
- Anaplasma marginale (strain Florida): pyrG, CTP synthase (B9KHF1; by sequence model)
- Anaplasma marginale (strain St. Maries): pyrG, CTP synthase (Q5PBX6; by sequence model)
- Anaplasma phagocytophilum (strain HZ): pyrG, CTP synthase (Q2GLS9; by sequence model)
- Aquifex aeolicus (strain VF5): pyrG, CTP synthase (O67353; by sequence model)
- Archaeoglobus fulgidus (strain ATCC 49558 / DSM 4304 / JCM 9628 / NBRC 100126 / VC-16): pyrG, CTP synthase (O29987; by sequence model)
- Aromatoleum aromaticum (strain DSM 19018 / LMG 30748 / EbN1) (Azoarcus sp. (strain EbN1)): pyrG, CTP synthase (Q5NZ71; by sequence model)
- Aster yellows witches'-broom phytoplasma (strain AYWB): pyrG, CTP synthase (Q2NK04; by sequence model)
- Azoarcus olearius: pyrG, CTP synthase (A1K7F8; by sequence model)
- Azospirillum brasilense: pyrG, CTP synthase (P28595; by sequence model)
- Azotobacter vinelandii (strain DJ / ATCC BAA-1303): pyrG, CTP synthase (C1DSS8; by sequence model)
- Bacillus anthracis: pyrG, CTP synthase (Q81JW1; by sequence model)
- Bacillus anthracis (strain A0248): pyrG, CTP synthase (C3P2A0; by sequence model)
- Bacillus anthracis (strain CDC 684 / NRRL 3495): pyrG, CTP synthase (C3LFL2; by sequence model)
- Bacillus cereus (strain 03BB102): pyrG, CTP synthase (C1F0R6; by sequence model)
- Bacillus cereus (strain AH187): pyrG, CTP synthase (B7HY98; by sequence model)
- Bacillus cereus (strain AH820): pyrG, CTP synthase (B7JHG1; by sequence model)
- Bacillus cereus (strain ATCC 10987 / NRS 248): pyrG, CTP synthase (Q72XB0; by sequence model)
- Bacillus cereus (strain ATCC 14579 / DSM 31 / CCUG 7414 / JCM 2152 / NBRC 15305 / NCIMB 9373 / NCTC 2599 / NRRL B-3711): pyrG, CTP synthase (Q814T2; by sequence model)
- Bacillus cereus (strain B4264): pyrG, CTP synthase (B7HFN6; by sequence model)
- Bacillus cereus (strain G9842): pyrG, CTP synthase (B7IQZ1; by sequence model)
- Bacillus cereus (strain Q1): pyrG, CTP synthase (B9IRX1; by sequence model)
- Bacillus cereus (strain ZK / E33L): pyrG, CTP synthase (Q630R0; by sequence model)
- Bacillus cytotoxicus (strain DSM 22905 / CIP 110041 / 391-98 / NVH 391-98): pyrG, CTP synthase (A7GV88; by sequence model)
- Bacillus licheniformis (strain ATCC 14580 / DSM 13 / JCM 2505 / CCUG 7422 / NBRC 12200 / NCIMB 9375 / NCTC 10341 / NRRL NRS-1264 / Gibson 46): pyrG, CTP synthase (Q65DT7; by sequence model)
- Bacillus mycoides (strain KBAB4) (Bacillus weihenstephanensis): pyrG, CTP synthase (A9VSD6; by sequence model)
- Bacillus pumilus (strain SAFR-032): pyrG, CTP synthase (A8FIE5; by sequence model)
- Bacillus subtilis (strain 168): pyrG, CTP synthase (P13242; by sequence model)
- Bacillus thuringiensis (strain Al Hakam): pyrG, CTP synthase (A0RLC3; by sequence model)
- Bacillus thuringiensis subsp. konkukian (strain 97-27): pyrG, CTP synthase (Q6HAU5; by sequence model)
- Bacillus velezensis (strain DSM 23117 / BGSC 10A6 / LMG 26770 / FZB42) (Bacillus amyloliquefaciens subsp. plantarum): pyrG, CTP synthase (A7Z9T4; by sequence model)
- Bacteroides fragilis (strain ATCC 25285 / DSM 2151 / CCUG 4856 / JCM 11019 / LMG 10263 / NCTC 9343 / Onslow / VPI 2553 / EN-2): pyrG, CTP synthase (Q5LC42; by sequence model)
- Bacteroides fragilis (strain YCH46): pyrG, CTP synthase (Q64T27; by sequence model)
- Bacteroides thetaiotaomicron (strain ATCC 29148 / DSM 2079 / JCM 5827 / CCUG 10774 / NCTC 10582 / VPI-5482 / E50): pyrG, CTP synthase (Q8AA75; by sequence model)
- Bartonella bacilliformis (strain ATCC 35685 / KC583 / Herrer 020/F12,63): pyrG, CTP synthase (A1US92; by sequence model)
- Bartonella henselae (strain ATCC 49882 / DSM 28221 / CCUG 30454 / Houston 1) (Rochalimaea henselae): pyrG, CTP synthase (Q6G410; by sequence model)
- Bartonella quintana (strain Toulouse) (Rochalimaea quintana): pyrG, CTP synthase (Q6G027; by sequence model)
- Bartonella tribocorum (strain DSM 28219 / CCUG 45778 / CIP 105476 / IBS 506): pyrG, CTP synthase (A9IS43; by sequence model)
- Baumannia cicadellinicola subsp. Homalodisca coagulata: pyrG, CTP synthase (Q1LTN7; by sequence model)
- Bdellovibrio bacteriovorus (strain ATCC 15356 / DSM 50701 / NCIMB 9529 / HD100): pyrG, CTP synthase (Q6MPP0; by sequence model)
- Beijerinckia indica subsp. indica (strain ATCC 9039 / DSM 1715 / NCIMB 8712): pyrG, CTP synthase (B2IKQ2; by sequence model)
- Bifidobacterium longum (strain NCC 2705): pyrG, CTP synthase (Q8G5X7; by sequence model)
- Blochmanniella floridana: pyrG, CTP synthase (Q7VQH4; by sequence model)
- Blochmanniella pennsylvanica (strain BPEN): pyrG, CTP synthase (Q493N6; by sequence model)
- Bordetella avium (strain 197N): pyrG, CTP synthase (Q2KZF8; by sequence model)
- Bordetella bronchiseptica (strain ATCC BAA-588 / NCTC 13252 / RB50) (Alcaligenes bronchisepticus): pyrG, CTP synthase (Q7WD72; by sequence model)
- Bordetella parapertussis (strain 12822 / ATCC BAA-587 / NCTC 13253): pyrG, CTP synthase (Q7W5N6; by sequence model)
- Bordetella pertussis (strain Tohama I / ATCC BAA-589 / NCTC 13251): pyrG, CTP synthase (Q7VW76; by sequence model)
- Bordetella petrii (strain ATCC BAA-461 / DSM 12804 / CCUG 43448 / CIP 107267 / Se-1111R): pyrG, CTP synthase (A9IIP5; by sequence model)
- Borrelia garinii subsp. bavariensis (strain ATCC BAA-2496 / DSM 23469 / PBi) (Borreliella bavariensis): pyrG, CTP synthase (Q660U9; by sequence model)
- Borreliella afzelii (strain PKo) (Borrelia afzelii): pyrG, CTP synthase (Q0SMT3; by sequence model)
- Borreliella burgdorferi (strain ATCC 35210 / DSM 4680 / CIP 102532 / B31) (Borrelia burgdorferi): pyrG, CTP synthase (O51522; by sequence model)
- Bos taurus (Bovine): CTPS2, CTP synthase 2 (Q1RMS2; physiological direction left-to-right; by similarity)
- Bradyrhizobium diazoefficiens (strain JCM 10833 / BCRC 13528 / IAM 13628 / NBRC 14792 / USDA 110): pyrG, CTP synthase (Q89KU5; by sequence model)
- Bradyrhizobium sp. (strain BTAi1 / ATCC BAA-1182): pyrG, CTP synthase (A5EK18; by sequence model)
- Bradyrhizobium sp. (strain ORS 278): pyrG, CTP synthase (A4YVC9; by sequence model)
- Brucella abortus (strain 2308): pyrG, CTP synthase (Q2YPU8; by sequence model)
- Brucella abortus (strain S19): pyrG, CTP synthase (B2S5Y5; by sequence model)
- Brucella abortus biovar 1 (strain 9-941): pyrG, CTP synthase (Q57D05; by sequence model)
- Brucella anthropi (strain ATCC 49188 / DSM 6882 / CCUG 24695 / JCM 21032 / LMG 3331 / NBRC 15819 / NCTC 12168 / Alc 37) (Ochrobactrum anthropi): pyrG, CTP synthase (A6X0L6; by sequence model)
- Brucella canis (strain ATCC 23365 / NCTC 10854 / RM-666): pyrG, CTP synthase (A9M5E7; by sequence model)
- Brucella melitensis biotype 1 (strain ATCC 23456 / CCUG 17765 / NCTC 10094 / 16M): pyrG, CTP synthase (Q8YHF2; by sequence model)
- Brucella melitensis biotype 2 (strain ATCC 23457): pyrG, CTP synthase (C0RJA5; by sequence model)
- Brucella ovis (strain ATCC 25840 / 63/290 / NCTC 10512): pyrG, CTP synthase (A5VQQ9; by sequence model)
- Brucella suis (strain ATCC 23445 / NCTC 10510): pyrG, CTP synthase (B0CGT4; by sequence model)
- Brucella suis biovar 1 (strain 1330): pyrG, CTP synthase (Q8G0G1; by sequence model)
- Buchnera aphidicola subsp. Acyrthosiphon pisum (strain 5A): pyrG, CTP synthase (B8D9J4; by sequence model)
- Buchnera aphidicola subsp. Acyrthosiphon pisum (strain APS) (Acyrthosiphon pisum symbiotic bacterium): pyrG, CTP synthase (P57491; by sequence model)
- Buchnera aphidicola subsp. Acyrthosiphon pisum (strain Tuc7): pyrG, CTP synthase (B8D7U6; by sequence model)
- Buchnera aphidicola subsp. Baizongia pistaciae (strain Bp): pyrG, CTP synthase (P59577; by sequence model)
- Buchnera aphidicola subsp. Schizaphis graminum (strain Sg): pyrG, CTP synthase (P59039; by sequence model)
- Burkholderia ambifaria (strain ATCC BAA-244 / DSM 16087 / CCUG 44356 / LMG 19182 / AMMD) (Burkholderia cepacia (strain AMMD)): pyrG, CTP synthase (Q0BDS1; by sequence model)
- Burkholderia ambifaria (strain MC40-6): pyrG, CTP synthase (B1YT11; by sequence model)
- Burkholderia cenocepacia (strain ATCC BAA-245 / DSM 16553 / LMG 16656 / NCTC 13227 / J2315 / CF5610) (Burkholderia cepacia (strain J2315)): pyrG, CTP synthase (B4EDA3; by sequence model)
- Burkholderia cenocepacia (strain HI2424): pyrG, CTP synthase (A0K8N3; by sequence model)
- Burkholderia lata (strain ATCC 17760 / DSM 23089 / LMG 22485 / NCIMB 9086 / R18194 / 383): pyrG, CTP synthase (Q39EV7; by sequence model)
- Burkholderia mallei (strain ATCC 23344): pyrG, CTP synthase (Q62J08; by sequence model)
- Burkholderia mallei (strain NCTC 10229): pyrG, CTP synthase (A2SAU5; by sequence model)
- Burkholderia mallei (strain NCTC 10247): pyrG, CTP synthase (A3ML79; by sequence model)
- Burkholderia mallei (strain SAVP1): pyrG, CTP synthase (A1V5K4; by sequence model)
- Burkholderia multivorans (strain ATCC 17616 / 249): pyrG, CTP synthase (A9AGW0; by sequence model)
- Burkholderia orbicola (strain AU 1054): pyrG, CTP synthase (Q1BHS2; by sequence model)
- Burkholderia orbicola (strain MC0-3): pyrG, CTP synthase (B1JUY8; by sequence model)
- Burkholderia pseudomallei (strain 1710b): pyrG, CTP synthase (Q3JQQ4; by sequence model)
- Burkholderia pseudomallei (strain K96243): pyrG, CTP synthase (Q63SP8; by sequence model)
- Burkholderia thailandensis (strain ATCC 700388 / DSM 13276 / CCUG 48851 / CIP 106301 / E264): pyrG, CTP synthase (Q2SXC7; by sequence model)
- Burkholderia vietnamiensis (strain G4 / LMG 22486) (Burkholderia cepacia (strain R1808)): pyrG, CTP synthase (A4JFY7; by sequence model)
- Caldanaerobacter subterraneus subsp. tengcongensis (strain DSM 15242 / JCM 11007 / NBRC 100824 / MB4) (Thermoanaerobacter tengcongensis): pyrG, CTP synthase (Q8R720; by sequence model)
- Caldivirga maquilingensis (strain ATCC 700844 / DSM 13496 / JCM 10307 / IC-167): pyrG, CTP synthase (A8MB89; by sequence model)
- Campylobacter jejuni (strain RM1221): pyrG, CTP synthase (Q5HXD1; by sequence model)
- Campylobacter jejuni subsp. doylei (strain ATCC BAA-1458 / RM4099 / 269.97): pyrG, CTP synthase (A7H1B7; by sequence model)
- Campylobacter jejuni subsp. jejuni serotype O:2 (strain ATCC 700819 / NCTC 11168): pyrG, CTP synthase (Q9PJ84; by sequence model)
- Campylobacter jejuni subsp. jejuni serotype O:23/36 (strain 81-176): pyrG, CTP synthase (A1VXA6; by sequence model)
- Campylobacter jejuni subsp. jejuni serotype O:6 (strain 81116 / NCTC 11828): pyrG, CTP synthase (A8FJJ0; by sequence model)
- Candida glabrata (strain ATCC 2001 / BCRC 20586 / JCM 3761 / NBRC 0622 / NRRL Y-65 / CBS 138) (Yeast) (Nakaseomyces glabratus): URA7, CTP synthase (Q6FUD0)
- Carboxydothermus hydrogenoformans (strain ATCC BAA-161 / DSM 6008 / Z-2901): pyrG, CTP synthase (Q3AFT7; by sequence model)
- Caulobacter sp. (strain K31): pyrG, CTP synthase (B0SYY1; by sequence model)
- Caulobacter vibrioides (strain ATCC 19089 / CIP 103742 / CB 15) (Caulobacter crescentus): pyrG, CTP synthase (Q9A7K3; by sequence model)
- Caulobacter vibrioides (strain NA1000 / CB15N) (Caulobacter crescentus): pyrG, CTP synthase (B8GW64; by sequence model)
- Cereibacter sphaeroides (strain ATCC 17023 / DSM 158 / JCM 6121 / CCUG 31486 / LMG 2827 / NBRC 12203 / NCIMB 8253 / ATH 2.4.1.) (Rhodobacter sphaeroides): pyrG, CTP synthase (Q3J0Z1; by sequence model)
- Cereibacter sphaeroides (strain ATCC 17025 / ATH 2.4.3) (Rhodobacter sphaeroides): pyrG, CTP synthase (A4WQW2; by sequence model)
- Cereibacter sphaeroides (strain ATCC 17029 / ATH 2.4.9) (Rhodobacter sphaeroides): pyrG, CTP synthase (A3PLA0; by sequence model)
- Cereibacter sphaeroides (strain KD131 / KCTC 12085) (Rhodobacter sphaeroides): pyrG, CTP synthase (B9KKB0; by sequence model)
- Chelativorans sp. (strain BNC1): pyrG, CTP synthase (Q11HU6; by sequence model)
- Chlamydia abortus (strain DSM 27085 / S26/3) (Chlamydophila abortus): pyrG, CTP synthase (Q5L5S1; by sequence model)
- Chlamydia caviae (strain ATCC VR-813 / DSM 19441 / 03DC25 / GPIC) (Chlamydophila caviae): pyrG, CTP synthase (Q822T2; by sequence model)
- Chlamydia felis (strain Fe/C-56) (Chlamydophila felis): pyrG, CTP synthase (Q254V9; by sequence model)
- Chlamydia muridarum (strain MoPn / Nigg): pyrG, CTP synthase (Q9PKL0; by sequence model)
- Chlamydia pneumoniae (Chlamydophila pneumoniae): pyrG, CTP synthase (Q9Z8U8; by sequence model)
- Chlamydia trachomatis serovar A (strain ATCC VR-571B / DSM 19440 / HAR-13): pyrG, CTP synthase (Q3KMH9; by sequence model)
- Chlamydia trachomatis serovar L2 (strain ATCC VR-902B / DSM 19102 / 434/Bu): pyrG, CTP synthase (B0B9T3; by sequence model)
- Chlamydia trachomatis serovar L2b (strain UCH-1/proctitis): pyrG, CTP synthase (B0BBG3; by sequence model)
- Chlorobaculum parvum (strain DSM 263 / NCIMB 8327) (Chlorobium vibrioforme subsp. thiosulfatophilum): pyrG, CTP synthase (B3QRL0; by sequence model)
- Chlorobaculum tepidum (strain ATCC 49652 / DSM 12025 / NBRC 103806 / TLS) (Chlorobium tepidum): pyrG, CTP synthase (P59040; by sequence model)
- Chlorobium chlorochromatii (strain CaD3): pyrG, CTP synthase (Q3ANY4; by sequence model)
- Chlorobium limicola (strain DSM 245 / NBRC 103803 / 6330): pyrG, CTP synthase (B3EE77; by sequence model)
- Chlorobium luteolum (strain DSM 273 / BCRC 81028 / 2530) (Pelodictyon luteolum): pyrG, CTP synthase (Q3B6P1; by sequence model)
- Chlorobium phaeobacteroides (strain BS1): pyrG, CTP synthase (B3EK39; by sequence model)
- Chlorobium phaeobacteroides (strain DSM 266 / SMG 266 / 2430): pyrG, CTP synthase (A1BJR8; by sequence model)
- Chlorobium phaeovibrioides (strain DSM 265 / 1930) (Prosthecochloris vibrioformis (strain DSM 265)): pyrG, CTP synthase (A4SCI7; by sequence model)
- Chloroflexus aggregans (strain MD-66 / DSM 9485): pyrG, CTP synthase (B8GAQ5; by sequence model)
- Chloroflexus aurantiacus (strain ATCC 29364 / DSM 637 / Y-400-fl): pyrG, CTP synthase (B9LB79; by sequence model)
- Chloroflexus aurantiacus (strain ATCC 29366 / DSM 635 / J-10-fl): pyrG, CTP synthase (A9WJ75; by sequence model)
- Chloroherpeton thalassium (strain ATCC 35110 / GB-78): pyrG, CTP synthase (B3QWC0; by sequence model)
- Christiangramia forsetii (strain DSM 17595 / CGMCC 1.15422 / KT0803) (Gramella forsetii): pyrG, CTP synthase (A0M3I8; by sequence model)
- Chromobacterium violaceum (strain ATCC 12472 / DSM 30191 / JCM 1249 / CCUG 213 / NBRC 12614 / NCIMB 9131 / NCTC 9757 / MK): pyrG, CTP synthase (Q7NSG9; by sequence model)
- Chromohalobacter israelensis (strain ATCC BAA-138 / DSM 3043 / CIP 106854 / NCIMB 13768 / 1H11) (Chromohalobacter salexigens): pyrG, CTP synthase (Q1QZX9; by sequence model)
- Citrobacter koseri (strain ATCC BAA-895 / CDC 4225-83 / SGSC4696): pyrG, CTP synthase (A8ANY8; by sequence model)
- Clostridium acetobutylicum (strain ATCC 824 / DSM 792 / JCM 1419 / IAM 19013 / LMG 5710 / NBRC 13948 / NRRL B-527 / VKM B-1787 / 2291 / W): pyrG, CTP synthase (Q97F61; by sequence model)
- Clostridium beijerinckii (strain ATCC 51743 / NCIMB 8052) (Clostridium acetobutylicum): pyrG, CTP synthase (A6LQF6; by sequence model)
- Clostridium kluyveri (strain ATCC 8527 / DSM 555 / NBRC 12016 / NCIMB 10680 / K1): pyrG, CTP synthase (A5N3K4; by sequence model)
- Clostridium perfringens (strain 13 / Type A): pyrG, CTP synthase (Q8XIB3; by sequence model)
- Clostridium perfringens (strain ATCC 13124 / DSM 756 / JCM 1290 / NCIMB 6125 / NCTC 8237 / Type A): pyrG, CTP synthase (Q0TNA4; by sequence model)
- Clostridium perfringens (strain SM101 / Type A): pyrG, CTP synthase (Q0SQX5; by sequence model)
- Colwellia psychrerythraea (strain 34H / ATCC BAA-681) (Vibrio psychroerythus): pyrG, CTP synthase (Q47WQ9; by sequence model)
- Coprothermobacter proteolyticus (strain ATCC 35245 / DSM 5265 / OCM 4 / BT): pyrG, CTP synthase (B5Y8A3; by sequence model)
- Corynebacterium efficiens (strain DSM 44549 / YS-314 / AJ 12310 / JCM 11189 / NBRC 100395): pyrG, CTP synthase (Q8FTL2; by sequence model)
- Corynebacterium glutamicum (strain ATCC 13032 / DSM 20300 / JCM 1318 / BCRC 11384 / CCUG 27702 / LMG 3730 / NBRC 12168 / NCIMB 10025 / NRRL B-2784 / 534): pyrG, CTP synthase (Q8NQL7; by sequence model)
- Corynebacterium glutamicum (strain R): pyrG, CTP synthase (A4QE10; by sequence model)
- Corynebacterium jeikeium (strain K411): pyrG, CTP synthase (Q4JVX2; by sequence model)
- Corynebacterium kroppenstedtii (strain DSM 44385 / JCM 11950 / CIP 105744 / CCUG 35717): pyrG, CTP synthase (C4LIF4; by sequence model)
- Coxiella burnetii (strain CbuG_Q212) (Coxiella burnetii (strain Q212)): pyrG, CTP synthase (B6J3W7; by sequence model)
- Coxiella burnetii (strain CbuK_Q154) (Coxiella burnetii (strain Q154)): pyrG, CTP synthase (B6J4W8; by sequence model)
- Coxiella burnetii (strain Dugway 5J108-111): pyrG, CTP synthase (A9KDH0; by sequence model)
- Coxiella burnetii (strain RSA 331 / Henzerling II): pyrG, CTP synthase (A9N9V5; by sequence model)
- Coxiella burnetii (strain RSA 493 / Nine Mile phase I): pyrG, CTP synthase (Q83B36; by sequence model)
- Cricetulus griseus (Chinese hamster) (Cricetulus barabensis griseus): CTPS1, CTP synthase 1 (P50547; physiological direction left-to-right; by similarity)
- Crocosphaera subtropica (strain ATCC 51142 / BH68) (Cyanothece sp. (strain ATCC 51142)): pyrG, CTP synthase (B1WV74; by sequence model)
- Cronobacter sakazakii (strain ATCC BAA-894) (Enterobacter sakazakii): pyrG, CTP synthase (A7MQY9; by sequence model)
- Cupriavidus metallidurans (strain ATCC 43123 / DSM 2839 / NBRC 102507 / CH34) (Ralstonia metallidurans): pyrG, CTP synthase (Q1LPI8; by sequence model)
- Cupriavidus necator (strain ATCC 17699 / DSM 428 / KCTC 22496 / NCIMB 10442 / H16 / Stanier 337) (Ralstonia eutropha): pyrG, CTP synthase (Q0KCE5; by sequence model)
- Cupriavidus pinatubonensis (strain JMP 134 / LMG 1197) (Cupriavidus necator (strain JMP 134)): pyrG, CTP synthase (Q473G7; by sequence model)
- Cupriavidus taiwanensis (strain DSM 17343 / BCRC 17206 / CCUG 44338 / CIP 107171 / LMG 19424 / R1) (Ralstonia taiwanensis (strain LMG 19424)): pyrG, CTP synthase (B3R496; by sequence model)
- Cutibacterium acnes (strain DSM 16379 / KPA171202) (Propionibacterium acnes): pyrG, CTP synthase (Q6A7X4; by sequence model)
- Cyanothece sp. (strain PCC 7425 / ATCC 29141): pyrG, CTP synthase (B8HNM9; by sequence model)
- Cytophaga hutchinsonii (strain ATCC 33406 / DSM 1761 / CIP 103989 / NBRC 15051 / NCIMB 9469 / D465): pyrG, CTP synthase (Q11S24; by sequence model)
- Danio rerio (Zebrafish) (Brachydanio rerio): ctps1, CTP synthase 1 (Q6PEI7; physiological direction left-to-right; by similarity)
- Dechloromonas aromatica (strain RCB): pyrG, CTP synthase (Q47DH9; by sequence model)
- Dehalococcoides mccartyi (strain ATCC BAA-2100 / JCM 16839 / KCTC 5957 / BAV1): pyrG, CTP synthase (A5FPS8; by sequence model)
- Dehalococcoides mccartyi (strain ATCC BAA-2266 / KCTC 15142 / 195) (Dehalococcoides ethenogenes (strain 195)): pyrG, CTP synthase (Q3Z6N1; by sequence model)
- Dehalococcoides mccartyi (strain CBDB1): pyrG, CTP synthase (Q3ZYU1; by sequence model)
- Deinococcus deserti (strain DSM 17065 / CIP 109153 / LMG 22923 / VCD115): pyrG, CTP synthase (C1CWM4; by sequence model)
- Deinococcus geothermalis (strain DSM 11300 / CIP 105573 / AG-3a): pyrG, CTP synthase (Q1J055; by sequence model)
- Deinococcus radiodurans (strain ATCC 13939 / DSM 20539 / JCM 16871 / CCUG 27074 / LMG 4051 / NBRC 15346 / NCIMB 9279 / VKM B-1422 / R1): pyrG, CTP synthase (Q9RU23; by sequence model)
- Delftia acidovorans (strain DSM 14801 / SPH-1): pyrG, CTP synthase (A9BN39; by sequence model)
- Desulfitobacterium hafniense (strain Y51): pyrG, CTP synthase (Q24MK9; by sequence model)
- Desulfotalea psychrophila (strain LSv54 / DSM 12343): pyrG, CTP synthase (Q6AQ78; by sequence model)
- Desulfovibrio desulfuricans (strain ATCC 27774 / DSM 6949 / MB): pyrG, CTP synthase (B8IZF5; by sequence model)
- Dichelobacter nodosus (strain VCS1703A): pyrG, CTP synthase (A5EW22; by sequence model)
- Dictyostelium discoideum (Social amoeba): ctps, CTP synthase (Q54V77)
- Dinoroseobacter shibae (strain DSM 16493 / NCIMB 14021 / DFL 12): pyrG, CTP synthase (A8LIN6; by sequence model)
- Drosophila melanogaster (Fruit fly): Ctps, CTP synthase (Q9VUL1)
- Drosophila pseudoobscura pseudoobscura (Fruit fly): Ctps, CTP synthase (Q2M197)
- Ectopseudomonas mendocina (strain ymp) (Pseudomonas mendocina): pyrG, CTP synthase (A4XWS3; by sequence model)
- Edwardsiella ictaluri (strain 93-146): pyrG, CTP synthase (C5B8X3; by sequence model)
- Ehrlichia canis (strain Jake): pyrG, CTP synthase (Q3YSZ0; by sequence model)
- Ehrlichia chaffeensis (strain ATCC CRL-10679 / Arkansas): pyrG, CTP synthase (Q2GHT7; by sequence model)
- Ehrlichia ruminantium (strain Gardel): pyrG, CTP synthase (Q5FFC3; by sequence model)
- Ehrlichia ruminantium (strain Welgevonden): pyrG, CTP synthase (Q5HC60; by sequence model)
- Ehrlichia sennetsu (strain ATCC VR-367 / Miyayama) (Neorickettsia sennetsu): pyrG, CTP synthase (Q2GCQ2; by sequence model)
- Encephalitozoon cuniculi (strain GB-M1) (Microsporidian parasite): ECU11_0480, CTP synthase (Q8SQI7)
